FRUCTURONATE (cpd27042) in ModelSEED biochemistry

formula C6H9O7, charge -1, mass 194.0; SMILES O=C([O-])[C@@H](O)[C@@H](O)[C@H](O)C(=O)CO; InChIKey IZSRJDGCGRAUAR-WISUUJSJSA-M

Synonyms: (2S,3S,4S)-2,3,4,6-tetrahydroxy-5-oxohexanoate; keto-D-fructuronate

MetaCyc FRUCTURONATE; ChEBI 59881; BiGG fruur

Formed in:
- GLUCURONATE <=> FRUCTURONATE (rxn19820, EC 5.3.1.12)
- NAD + D-Mannonate <=> NADH + H+ + FRUCTURONATE (rxn20178, EC 1.1.1.57)
- H+ [outside] + FRUCTURONATE [outside] <=> H+ [inside] + FRUCTURONATE [inside] (rxn29102)
- D-Tagaturonate <=> FRUCTURONATE (rxn44602, EC 5.1.2.7)
- NAD + Gulonate <=> NADH + H+ + FRUCTURONATE (rxn46223, EC 1.1.1.380)
- NADP + D-Mannonate <=> NADPH + H+ + FRUCTURONATE (rxn46339)
- Glucuronate <=> FRUCTURONATE (rxn47234)
Consumed in:
- FRUCTURONATE + EG20249-MONOMER <=> MONOMER0-2101 (rxn28655)